A pathway in Homo sapiens.

How the pathway is wired:
- ROS leads to NF-kappa-B (NFKB1)
- NF-kappa-B (NFKB1) leads to (IL-8 (CXCL8), MMP3, CCL2, TNF alpha, IL-12 (IL12A), IL-1 Beta (IL1B), MMP1, IL-6 (IL6))
- (IL-8 (CXCL8), MMP3, CCL2, TNF alpha, IL-12 (IL12A), IL-1 Beta (IL1B), MMP1, IL-6 (IL6)) leads to (IL2, CSF3, CSF2, CXCL10, IL-6 (IL6), IL-1 Beta (IL1B), IL-8 (CXCL8), CCL2, TNF alpha, IL-12 (IL12A))
- Prostaglandin E2 leads to (VEGFA, MMP9, TGFB1, CXCL1, CSF1, AREG, IL17F, IL17A, IL22, CXCL9)
- (VEGFA, MMP9, TGFB1, CXCL1, CSF1, AREG, IL17F, IL17A, IL22, CXCL9) leads to (IL2, CSF3, CSF2, CXCL10, IL-6 (IL6), IL-1 Beta (IL1B), IL-8 (CXCL8), CCL2, TNF alpha, IL-12 (IL12A))
- Prostaglandin I2 leads to (IFNG, IFNA1)
- (IFNG, IFNA1) leads to (IL2, CSF3, CSF2, CXCL10, IL-6 (IL6), IL-1 Beta (IL1B), IL-8 (CXCL8), CCL2, TNF alpha, IL-12 (IL12A))

Also drawn, without a connecting line: IL12B:IL12A complex; IL23A:IL12B complex; EBI3:IL12A complex; IFNL2:IFNL3 complex; IL1A; IL6; IFNG; IFNL1; IFNA1; IL10; IL17A; TNF; IL1B; IL11; IFNL2; IFNA2; Lymphotoxin-alpha (LTA); IL17B; IL3; IL2; IL19; IL13; IL1RN; IL31; IFNL3; IFNA4; IL17C; TNFSF13B; IL5; IL4; IL15; TSLP; IL18; CNTF; IFNA5; IL17D; TNFSF13; IL20; CSF2; IL7; IL33; CTF1; IFNA6; IL17F; IL9; IL22; IL36A; LIF; IFNA7; IL25; IL36B; SPP1; IFNA8; IL24; IL21; IL27; IL36G; OSM; IFNA10; IL36RN; IFNA13; IL37; IFNA14; IL26; IL1F10 (IL38); IFNA16; IFNA17; CSF1; IFNA21; IFNB1; CSF3; IFNW1; EPO; IFNK; XCL1; CX3CL1; CXCL1; CXCL6; CCL17; CCL7; CCL1; CCL24; CXCL12; XCL2; CXCL2; PPBP; CCL18; CCL8; CCL2; CCL25; CXCL13; CXCL3; CXCL8; CCL19; CCL11; CCL3; CCL26; CXCL14; PF4; CXCL9; CCL20; CCL13; CCL3L3; CCL27; CXCL16; PF4V1; CXCL10; CCL21; CCL14; CCL4; CCL28; CXCL17; CXCL5; CXCL11; CCL22; CCL15; CCL4L2; CCL23; CCL16; CCL5

Members (127): IL4, IFNG, IFNB1, SPP1, IL23A, IFNA16, IL24, IFNA17, IFNK, IFNL2, IL12B, IFNA8, CCL1, IL13, IFNA13, IL36A, IFNL3, CXCL1, IL21, IL15, IFNA2, IL2, TSLP, IL38, IL19, IL36RN, OSM, TNF, IL9, IL26, IL10, IL6, IL25, IFNA14, IL7, CSF1, IL1A, IFNL1, IFNA7, IL20, EPO, CCL28, IFNW1, LIF, CSF2, IL3, IL12A, IL27, IL1RN, IFNA1, IL11, IL22, IFNA5, IL31, IL5, CTF1, IL1B, EBI3, IL37, IFNA4, IFNA6, IL18, IL33, CNTF, CXCL8, MMP3, CSF3, CCL2, CXCL10, NFKB1, MMP1, VEGFA, MMP9, TGFB1, AREG, IL17F, IL17A, CXCL9, IL36B, IL36G, LTA, TNFSF13B, TNFSF13, IL17B, IL17D, IL17C, IFNA10, IFNA21, CCL3, CCL3L3, CCL4, CCL4L2, CCL5, CCL13, CCL7, CCL8, CCL11, CCL14, CCL15, CCL16, CCL17, CCL18, CCL19, CCL20, CCL21, CCL22, CCL23, CCL24, CCL25, CCL27, CCL26, XCL1, XCL2, CXCL2, CXCL3, CXCL5, CXCL6, PPBP, CXCL11, CXCL12, CXCL16, CXCL17, CX3CL1, PF4, PF4V1, CXCL13, CXCL14

Compounds: ROS (CHEBI:26523), Prostaglandin E2 (ChEBI 15551), Prostaglandin I2 (CAS 35121-78-9)

This is the pathway: Overview of proinflammatory and profibrotic mediators
Homo sapiens pathway, WikiPathways WP5095
Classified as: pro-inflammatory cytokine mediated pathway

Inflammatory cytokines leading to cytokine storm after NF-kappa-B and prostaglandin activation. KEGG pathway 05171 and a paper by Robb et al. was referenced for the pathway development.

Diagram labels: Cytokines; Pro-inflammatory signalling; Anti-inflammatory signalling; Adaptive immunity; IL-1; IL-6; Type II IFN; Type III IFN; Type I IFN; IL-17; TNFα; Common β chain (CD131) receptor ligands; Common γ chain receptor ligands; Shared IL-2β chain (CD122); Shared receptors; Colony stimulating factors; Chemokines; CC chemokine/receptor family; C chemokine/receptor family; CXC chemokine/receptor family; CX3C chemokine/receptor family; Cytokine storm
Literature for components:
- Prostaglandin E2: PMID 32700336
- Prostaglandin I2: PMID 32700336
References:
- Turner MD et al. (2014) Cytokines and chemokines: At the crossroads of cell signalling and inflammatory disease. Biochim Biophys Acta. PMID 24892271
- Robb CT et al. (2020) Non-steroidal anti-inflammatory drugs, prostaglandins, and COVID-19. Br J Pharmacol. PMID 32700336